Induction, pharyngeal muscle paralysis leads to Inhibition, Feeding
Key event relationship 1059, AOP-Wiki
Upstream event: Induction, pharyngeal muscle paralysis
Downstream event: Inhibition, Feeding

Part of:
- Glutamate-gated chloride channel activation leading to neurotransmission inhibition associated mortality (AOP 161)